CST4 (Homo sapiens): relations recorded in Comparative Toxicogenomics Database
This database curates links between chemicals and genes. Its gene-to-gene pairs are inferred by rule, often only because both genes are linked to the same chemical, so the cited papers may not show a direct effect.

CST4 has its expression controlled by NOG [PMID 27188386].
CST4 is affected by 17beta-estradiol [PMID 20660070]; 5-azacytidine [PMID 20823114]; Resveratrol [PMID 17257620]; benzo[a]pyrene [PMID 22316170, 27901495]; dorsomorphin [PMID 27188386]; formaldehyde [PMID 23649840]; hydralazine [PMID 17183730]; mercury dibromide [PMID 27188386]; phenylmercury acetate [PMID 26272509, 27188386]; progesterone [PMID 20660070]; valproic acid [PMID 17183730, 29154799].